EC 1.1.1.278: 3beta-hydroxy-5alpha-steroid dehydrogenase (BRENDA)
Synonyms: 3beta-HSD/isomerase, 3beta-hydroxy steroid dehydrogenase, 3beta-hydroxy-steroid dehydrogenase/DELTA5-DELTA4 isomerase, 3beta-hydroxysteroid oxidoreductase, 3beta-hydroxysteroid-5alpha-oxidoreductase, dehydrogenase, 3(17)beta-hydroxy steroid, More
KEGG pathways: Steroid hormone biosynthesis
MetaCyc pathways: allopregnanolone biosynthesis; digitoxigenin biosynthesis

Lindemann, P.; Luckner, M. Biosynthesis of pregnane derivatives in somatic embryos of Digitalis lanata (1997), Phytochemistry, 46, 507-513.
Organisms: Digitalis lanata, Digitalis lanata VIII
Protein: not light-inducible [Digitalis lanata]
Natural substrates and products: 5alpha-pregnan-3,20-dione + NADPH <=> 3beta-hydroxy-5alpha-pregnane-20-one + NADP+ [Digitalis lanata]
Substrates and products: 5alpha-pregnan-3,20-dione + NAD(P)H <=> 3beta-hydroxy-5alpha-pregnan-20-one + NAD(P)+ (product: i.e. 5alpha-pregnan-3beta-ol-20-one) [Digitalis lanata]
Cofactors: NAD+ [Digitalis lanata]; NADH [Digitalis lanata]
Source tissue: light and dark-grown [Digitalis lanata]; proembryonic mass [Digitalis lanata]
pH optimum: 7.5 (assay at) [Digitalis lanata]
Temperature optimum: 37 °C (assay at) [Digitalis lanata]
Names used: 3beta-hydroxysteroid-5alpha-oxidoreductase [Digitalis lanata]

Giacomini, M.; Wright, F. The effects of progesterone and pregnanedione on the reductive metabolism of dihydrotestosterone in human skin (1980), J. Steroid Biochem., 13, 645-651.
Organisms: Homo sapiens
Natural substrates and products: 5alpha-pregnan-3,20-dione + NADPH <=> 3beta-hydroxy-5alpha-pregnane-20-one + NADP+
Substrates and products: 5alpha-pregnan-3,20-dione + NAD(P)H <=> 3beta-hydroxy-5alpha-pregnan-20-one + NAD(P)+; progesterone is no substrate
Cofactors: NAD+ (less effective than NADP+); NADH (less effective than NADPH); NADP+; NADPH
Inhibitors (-): 5alpha-pregnan-3,20-dione; progesterone
Ki: 0.0095 mM for 5alpha-pregnan-3,20-dione (in presence of NADH); 0.0125 mM for 5alpha-pregnan-3,20-dione (in presence of NADPH); 0.035 mM for progesterone (in presence of NADH); 0.066 mM for progesterone (in presence of NADPH)
Localisation: cytosol; microsome
Source tissue: skin (pubic)

Ichihara, K.; Tanaka, C. Progesterone metabolism in the gastric mucosa microsomes of guinea pig (1989), J. Steroid Biochem., 32, 835-840.
Organisms: Cavia porcellus, Oryctolagus cuniculus, Rattus norvegicus
Natural substrates and products: 5alpha-pregnan-3,20-dione + NADPH <=> 3beta-hydroxy-5alpha-pregnane-20-one + NADP+ [Cavia porcellus, Rattus norvegicus, Oryctolagus cuniculus]
Substrates and products: 5alpha-pregnan-3,20-dione + NAD(P)H <=> 3beta-hydroxy-5alpha-pregnan-20-one + NAD(P)+ [Cavia porcellus, Rattus norvegicus, Oryctolagus cuniculus]
Cofactors: NADP+ [Cavia porcellus, Rattus norvegicus]; NADPH [Cavia porcellus, Rattus norvegicus]
Specific activity: activity is determined as progesterone-metabolizing activity including steroid 5alpha-reductase and 3beta-hydroxysteroid dehydrogenase activity [Cavia porcellus]
Localisation: microsome [Cavia porcellus, Rattus norvegicus, Oryctolagus cuniculus]
Source tissue: colon [Cavia porcellus]; gastric mucosa [Cavia porcellus, Rattus norvegicus, Oryctolagus cuniculus]; small intestine [Cavia porcellus]; stomach [Cavia porcellus]
pH optimum: 7 (assay at) [Cavia porcellus]
Temperature optimum: 37 °C (assay at) [Cavia porcellus, Rattus norvegicus]
Names used: 3beta-hydroxy steroid dehydrogenase [Cavia porcellus]

Warneck, H.M.; Seitz, H.U. 3beta-Hydroxysteroid oxidoreductase in suspension cultures of Digitalis lanata EHRH (1990), Z. Naturforsch. C, 45, 963-972.
Organisms: Digitalis lanata
Natural substrates and products: 5alpha-pregnan-3,20-dione + NADPH <=> 3beta-hydroxy-5alpha-pregnane-20-one + NADP+
Substrates and products: 5alpha-pregnan-3,20-dione + NAD(P)H <=> 3beta-hydroxy-5alpha-pregnan-20-one + NAD(P)+ (product: i.e. 5alpha-pregnan-3beta-ol-20-one)
Cofactors: NAD+; NADH; NADP+; NADPH (required)
Activators (+): DTT (1 mM, 1.75fold increase in activity)
Inhibitors (-): 2-mercaptoethanol (activates at 1 mM, inhibitory at 10 mM); ascorbate; Ca2+; Co2+; L-cysteine (1 mM, together with 2-mercaptoethanl, up to 50% inhibition); Mg2+; Mn2+; NADPH (inhibitory at concentrations above 1 mM); Zn2+
KM: 0.0185-0.02 mM for 5alpha-pregnan-3,20-dione (pH 8.0, 25°C); 0.05-0.12 mM for NADPH (pH 8.0, 25°C)
Localisation: cytosol (major part); endoplasmic reticulum (minor part); microsome
Source tissue: cell suspension culture
pH optimum: 8
pH range: 6-9
Temperature optimum: 25 °C
Temperature range: 5-35 °C (half-maximal activity at 5°C and 35°C)
Names used: 3beta-hydroxysteroid oxidoreductase; 3beta-hydroxysteroid oxidoreductase is exclusively associated with the 5alpha-progesterone reductase in microsomes

Laine, M.; Ojanotko-Harri, A. Progesterone metabolism by major salivary glands of rat. II. Parotid gland (1990), J. Steroid Biochem. Mol. Biol., 37, 605-611.
Organisms: Rattus norvegicus, Rattus norvegicus Turku
Protein: male Long-Evans, Turku strain [Rattus norvegicus, Rattus norvegicus Turku]
Natural substrates and products: 5alpha-pregnan-3,20-dione + NADPH <=> 3beta-hydroxy-5alpha-pregnane-20-one + NADP+ (biosynthetic pathway, overview) [Rattus norvegicus, Rattus norvegicus Turku]
Substrates and products: 5alpha-pregnan-3,20-dione + NAD(P)H <=> 3beta-hydroxy-5alpha-pregnan-20-one + NAD(P)+ (product: i.e. 5alpha-pregnan-3beta-ol-20-one) [Rattus norvegicus, Rattus norvegicus Turku]
Cofactors: NADH (cannot substitute for NADPH) [Rattus norvegicus]; NADP+ [Rattus norvegicus]; NADPH [Rattus norvegicus]
Localisation: cytosol (no activity) [Rattus norvegicus]; microsome [Rattus norvegicus]
Source tissue: parotid gland (only male rats, no activity in tissues of pregnant and non-pregnant female rats) [Rattus norvegicus]; salivary gland (only male rats, no activity in tissues of pregnant and non-pregnant female rats) [Rattus norvegicus]
Temperature optimum: 37 °C (assay at) [Rattus norvegicus]

Stuerenburg, H.J.; Fries, U.; Iglauer, F.; Kunze, K. Effect of age on synthesis of the GABAergic steroids 5-alpha-pregnane-3,20-dione and 5-alpha-pregnane-3-alpha-ol-20-one in rat cortex in vitro (1997), J. Neural Transm., 104, 249-257.
Organisms: Rattus norvegicus
Protein: male and female WAG/Rij rats
Substrates and products: 5alpha-pregnan-3,20-dione + NAD(P)H <=> 3beta-hydroxy-5alpha-pregnan-20-one + NAD(P)+ (activity below detection limit of 0.1 fmol/mg protein/min; product: i.e. 5alpha-pregnan-3beta-ol-20-one)
Specific activity: activity below detection limit of 0.1 fmol/mg protein/min
Source tissue: cerebral cortex (activity below detection limit of 0.1 fmol/mg protein/min)

Wiebe, J.P.; Boushy, D.; Wolfe, M. Synthesis, metabolism and levels of the neuroactive steroid, 3alpha-hydroxy-4-pregnen-20-one (3alphaHP), in rat pituitaries (1997), Brain Res., 764, 158-166.
Organisms: Rattus norvegicus
Protein: female Sprague-Dawley rats
Natural substrates and products: 5alpha-pregnan-3,20-dione + NADPH <=> 3beta-hydroxy-5alpha-pregnane-20-one + NADP+ (low activity); 5alpha-pregnan-3,20-dione + NADPH <=> 3beta-hydroxy-5alpha-pregnane-20-one + NADP+ (biosynthetic pathway, overview)
Substrates and products: 5alpha-pregnan-3,20-dione + NAD(P)H <=> 3beta-hydroxy-5alpha-pregnan-20-one + NAD(P)+ (low activity; product: i.e. 5alpha-pregnan-3beta-ol-20-one)
Source tissue: pituitary gland (anterior, low activity)

Petralia, S.M.; Jahagirdar, V.; Frye, C.A. Inhibiting biosynthesis and/or metabolism of progestins in the ventral tegmental area attenuates lordosis of rats in behavioural oestrus (2005), J. Neuroendocrinol., 17, 545-552.
Organisms: Rattus norvegicus
Substrates and products: 5alpha-pregnan-3,20-dione + NADPH -> 3beta-hydroxy-5alpha-pregnane-20-one + NADP+
Cofactors: NADPH

Hunter, A.C.; Coyle, E.; Morse, F.; Dedi, C.; Dodd, H.T.; Koussoroplis, S.J. Transformation of 5-ene steroids by the fungus Aspergillus tamarii KITA: Mixed molecular fate in lactonization and hydroxylation pathways with identification of a putative 3beta-hydroxy-steroid dehydrogenase/DELTA(5)-DELTA(4) isomerase pathway (2008), Biochim. Biophys. Acta, 1791, 110-117.
Organisms: Aspergillus tamarii, Aspergillus tamarii KITA
Substrates and products: 3beta-hydroxy-16alpha,17alpha-epoxypregn-5-en-20-one + NADP+ -> ? (is metabolized through the putative 3beta-HSD/isomerase pathway) [Aspergillus tamarii]; dehydroepiandrosterone + NADP+ -> ? (can also enter a minor hydroxylation pathway) [Aspergillus tamarii, Aspergillus tamarii KITA]; pregnenolone + NADP+ -> ? (is metabolized through the putative 3beta-HSD/isomerase pathway) [Aspergillus tamarii]
Activators (+): 3beta-HSD/isomerase activity only occurs following lactonization of the steroidal ring-D [Aspergillus tamarii]
Inhibitors (-): presence of C-7 allylic hydroxylation, in either epimeric form, inhibits 3beta-HSD/isomerase activity [Aspergillus tamarii]
Names used: 3beta-HSD/isomerase [Aspergillus tamarii]; 3beta-hydroxy-steroid dehydrogenase/DELTA5-DELTA4 isomerase [Aspergillus tamarii]